A KEGG ortholog group

Pathways
- Cell adhesion molecules (map04514)
- Antigen processing and presentation (map04612)
- Hematopoietic cell lineage (map04640)
- T cell receptor signaling pathway (map04660)
- Yersinia infection (map05135)
- Primary immunodeficiency (map05340)

Diseases
- Combined immunodeficiency (H00093)

Functional classification
- KEGG Orthology (KO) > Brite Hierarchies > Protein families: signaling and cellular processes > CD molecules
- CD molecules > Proteins

Name of this ortholog: T-cell surface glycoprotein CD8 alpha chain
KEGG ortholog K06458
Symbol: CD8A

Genes in model organisms
- Homo sapiens (human): CD8A
- Mus musculus (house mouse): Cd8a
- Rattus norvegicus (rat): Cd8a
- Danio rerio (zebrafish): cd8a

Cross-references
- GO: 0042288

References
- Norment AM et al. Alternatively spliced mRNA encodes a secreted form of human CD8 alpha. Characterization of the human CD8 alpha gene. J Immunol 142:3312-9 (1989) PMID:2496167
- Gibbings DJ et al. CD8 alpha is expressed by human monocytes and enhances Fc gamma R-dependent responses. BMC Immunol 8:12 (2007) doi:10.1186/1471-2172-8-12
